N-oxide electron transfer

Organism: Pseudomonas aeruginosa PAO1
Source: PAMDB

Proteins
probable NADH-ubiquinone/plastoquinone oxidoreductase (PA1883); NADH-quinone oxidoreductase subunit B (nuoB, PA2638); NADH-quinone oxidoreductase subunit C/D (nuoC, PA2639); NADH-quinone oxidoreductase subunit H (nuoH, PA2643); NADH-quinone oxidoreductase subunit I (nuoI, PA2644); NADH-quinone oxidoreductase subunit K (nuoK, PA2646); Periplasmic nitrate reductase (napA, PA1174)

Metabolites
NADH; Carbon dioxide; Water; Hydrogen Ion; NAD; Formic acid